Hydrogen Peroxide
Sus scrofa, Comparative Toxicogenomics Database, MeSH D006861

Hydrogen Peroxide results in increased expression of mRNA:
- BAX, CASP3, CCL20, CCNE1, DUSP1, DUSP10, EDN1, FGF18, FGF8, GADD45B, GADD45G, HSPA1L, IL15, JUN, JUNB, LIF, MMP14, NFKBIA, PPM1D, SOCS3, TNFAIP3 (PMID 37706587)
- CXCL8, TNF (PMID 22083491)
- IL1B, IL6 (PMID 38438008)
- FOS (PMID 18086661)

Hydrogen Peroxide results in decreased expression of mRNA:
- ATR, BCL2, BCL3, EGFR, IGF1R (PMID 37706587)
- CLDN1, OCLN, TJP1 (PMID 38438008)

Hydrogen Peroxide results in increased phosphorylation of protein:
- MAPK1, MAPK3, MAPK8, MAPK9 (PMID 11325585)
- RELA (PMID 38438008)

Hydrogen Peroxide results in decreased expression of protein:
- CLDN1, OCLN, TJP1 (PMID 38438008)

Hydrogen Peroxide results in increased expression of protein:
- HSPA5 (PMID 20665602)
- JUN (PMID 37706587)
- MAPK14 (PMID 38438008)

Hydrogen Peroxide results in increased activity of protein:
- CASP3 (PMID 15191356)
- LDHA (PMID 38438008)

Hydrogen Peroxide results in decreased activity of protein:
- ALDH7A1 (PMID 21296058)

Interactions in context:
- Dithiothreitol inhibits the reaction [Hydrogen Peroxide results in decreased activity of ALDH7A1 protein] (PMID 21296058)
- Mercaptoethanol inhibits the reaction [Hydrogen Peroxide results in decreased activity of ALDH7A1 protein] (PMID 21296058)
- NAD promotes the reaction [Hydrogen Peroxide results in decreased activity of ALDH7A1 protein] (PMID 21296058)
- Oleanolic Acid inhibits the reaction [Hydrogen Peroxide results in decreased expression of ATR mRNA] (PMID 37706587)
- Oleanolic Acid inhibits the reaction [Hydrogen Peroxide results in increased expression of BAX mRNA] (PMID 37706587)
- SB 203580 inhibits the reaction [Hydrogen Peroxide results in increased expression of BAX mRNA] (PMID 38438008)
- theanine inhibits the reaction [Hydrogen Peroxide results in increased expression of BAX mRNA] (PMID 38438008)
- Oleanolic Acid inhibits the reaction [Hydrogen Peroxide results in decreased expression of BCL2 mRNA] (PMID 37706587)
- SB 203580 inhibits the reaction [Hydrogen Peroxide results in decreased expression of BCL2 mRNA] (PMID 38438008)
- theanine inhibits the reaction [Hydrogen Peroxide results in decreased expression of BCL2 mRNA] (PMID 38438008)
- Oleanolic Acid inhibits the reaction [Hydrogen Peroxide results in decreased expression of BCL3 mRNA] (PMID 37706587)
- Oleanolic Acid inhibits the reaction [Hydrogen Peroxide results in increased expression of CASP3 mRNA] (PMID 37706587)
- SB 203580 inhibits the reaction [Hydrogen Peroxide results in increased expression of CASP3 mRNA] (PMID 38438008)
- Sodium Selenite inhibits the reaction [Hydrogen Peroxide results in increased activity of CASP3 protein] (PMID 15191356)
- theanine inhibits the reaction [Hydrogen Peroxide results in increased expression of CASP3 mRNA] (PMID 38438008)
- CAT protein inhibits the reaction [Paraquat results in increased abundance of Hydrogen Peroxide] (PMID 11039594)
- CAT results in decreased susceptibility to Hydrogen Peroxide (PMID 18086661)
- Oleanolic Acid inhibits the reaction [Hydrogen Peroxide results in increased expression of CCL20 mRNA] (PMID 37706587)
- Oleanolic Acid inhibits the reaction [Hydrogen Peroxide results in increased expression of CCNE1 mRNA] (PMID 37706587)
- SB 203580 inhibits the reaction [Hydrogen Peroxide results in decreased expression of CLDN1 mRNA] (PMID 38438008)
- SB 203580 inhibits the reaction [Hydrogen Peroxide results in decreased expression of CLDN1 protein] (PMID 38438008)
- theanine inhibits the reaction [Hydrogen Peroxide results in decreased expression of CLDN1 mRNA] (PMID 38438008)
- theanine inhibits the reaction [Hydrogen Peroxide results in decreased expression of CLDN1 protein] (PMID 38438008)
- Oleanolic Acid inhibits the reaction [Hydrogen Peroxide results in increased expression of DUSP1 mRNA] (PMID 37706587)
- Oleanolic Acid inhibits the reaction [Hydrogen Peroxide results in increased expression of DUSP10 mRNA] (PMID 37706587)
- Oleanolic Acid inhibits the reaction [Hydrogen Peroxide results in increased expression of EDN1 mRNA] (PMID 37706587)
- Oleanolic Acid inhibits the reaction [Hydrogen Peroxide results in decreased expression of EGFR mRNA] (PMID 37706587)
- Oleanolic Acid inhibits the reaction [Hydrogen Peroxide results in increased expression of FGF18 mRNA] (PMID 37706587)
- Oleanolic Acid inhibits the reaction [Hydrogen Peroxide results in increased expression of FGF8 mRNA] (PMID 37706587)
- Oleanolic Acid inhibits the reaction [Hydrogen Peroxide results in increased expression of FOS mRNA] (PMID 37706587)
- Oleanolic Acid inhibits the reaction [Hydrogen Peroxide results in increased expression of GADD45B mRNA] (PMID 37706587)
- Oleanolic Acid inhibits the reaction [Hydrogen Peroxide results in increased expression of GADD45G mRNA] (PMID 37706587)
- Oleanolic Acid inhibits the reaction [Hydrogen Peroxide results in increased expression of HSPA1L mRNA] (PMID 37706587)
- Aspirin inhibits the reaction [Hydrogen Peroxide results in increased expression of HSPA5 protein] (PMID 20665602)
- nimesulide inhibits the reaction [Hydrogen Peroxide results in increased expression of HSPA5 protein] (PMID 20665602)
- Oleanolic Acid inhibits the reaction [Hydrogen Peroxide results in decreased expression of IGF1R mRNA] (PMID 37706587)
- Oleanolic Acid inhibits the reaction [Hydrogen Peroxide results in increased expression of IL15 mRNA] (PMID 37706587)
- SB 203580 inhibits the reaction [Hydrogen Peroxide results in increased expression of IL1B mRNA] (PMID 38438008)
- SB 203580 inhibits the reaction [Hydrogen Peroxide results in increased expression of IL1B protein] (PMID 38438008)
- theanine inhibits the reaction [Hydrogen Peroxide results in increased expression of IL1B mRNA] (PMID 38438008)
- SB 203580 inhibits the reaction [Hydrogen Peroxide results in increased expression of IL6 mRNA] (PMID 38438008)
- theanine inhibits the reaction [Hydrogen Peroxide results in increased expression of IL6 mRNA] (PMID 38438008)
- Oleanolic Acid inhibits the reaction [Hydrogen Peroxide results in increased expression of JUN mRNA] (PMID 37706587)
- Oleanolic Acid inhibits the reaction [Hydrogen Peroxide results in increased expression of JUN protein] (PMID 37706587)
- Oleanolic Acid inhibits the reaction [Hydrogen Peroxide results in increased expression of JUNB mRNA] (PMID 37706587)
- SB 203580 inhibits the reaction [Hydrogen Peroxide results in increased activity of LDHA protein] (PMID 38438008)
- theanine inhibits the reaction [Hydrogen Peroxide results in increased activity of LDHA protein] (PMID 38438008)
- Oleanolic Acid inhibits the reaction [Hydrogen Peroxide results in increased expression of LIF mRNA] (PMID 37706587)
- [Oleanolic Acid co-treated with Hydrogen Peroxide] results in increased expression of MAP2K4 mRNA (PMID 37706587)
- [Oleanolic Acid co-treated with Hydrogen Peroxide] results in increased expression of MAP3K5 mRNA (PMID 37706587)
- 3,4-dihydroxyphenylethanol inhibits the reaction [Hydrogen Peroxide results in increased phosphorylation of MAPK1 protein] (PMID 21798251)
- theanine inhibits the reaction [Hydrogen Peroxide results in increased expression of MAPK14 protein] (PMID 38438008)
- 3,4-dihydroxyphenylethanol inhibits the reaction [Hydrogen Peroxide results in increased phosphorylation of MAPK3 protein] (PMID 21798251)
- Oleanolic Acid inhibits the reaction [Hydrogen Peroxide results in increased expression of MMP14 mRNA] (PMID 37706587)
- Oleanolic Acid inhibits the reaction [Hydrogen Peroxide results in increased expression of NFKBIA mRNA] (PMID 37706587)
- SB 203580 inhibits the reaction [Hydrogen Peroxide results in decreased expression of OCLN mRNA] (PMID 38438008)
- SB 203580 inhibits the reaction [Hydrogen Peroxide results in decreased expression of OCLN protein] (PMID 38438008)
- theanine inhibits the reaction [Hydrogen Peroxide results in decreased expression of OCLN mRNA] (PMID 38438008)
- theanine inhibits the reaction [Hydrogen Peroxide results in decreased expression of OCLN protein] (PMID 38438008)
- Oleanolic Acid inhibits the reaction [Hydrogen Peroxide results in increased expression of PPM1D mRNA] (PMID 37706587)
- theanine inhibits the reaction [Hydrogen Peroxide results in increased phosphorylation of RELA protein] (PMID 38438008)
- Oleanolic Acid inhibits the reaction [Hydrogen Peroxide results in increased expression of SOCS3 mRNA] (PMID 37706587)
- [sodium arsenite results in increased activity of SOD1 protein] which results in increased abundance of Hydrogen Peroxide (PMID 12530527)
- SB 203580 inhibits the reaction [Hydrogen Peroxide results in decreased expression of TJP1 mRNA] (PMID 38438008)
- SB 203580 inhibits the reaction [Hydrogen Peroxide results in decreased expression of TJP1 protein] (PMID 38438008)
- theanine inhibits the reaction [Hydrogen Peroxide results in decreased expression of TJP1 mRNA] (PMID 38438008)
- theanine inhibits the reaction [Hydrogen Peroxide results in decreased expression of TJP1 protein] (PMID 38438008)
- SB 203580 inhibits the reaction [Hydrogen Peroxide results in increased expression of TNF mRNA] (PMID 38438008)
- SB 203580 inhibits the reaction [Hydrogen Peroxide results in increased expression of TNF protein] (PMID 38438008)
- theanine inhibits the reaction [Hydrogen Peroxide results in increased expression of TNF mRNA] (PMID 38438008)
- Oleanolic Acid inhibits the reaction [Hydrogen Peroxide results in increased expression of TNFAIP3 mRNA] (PMID 37706587)
- [Hypoxanthine co-treated with XDH protein] results in increased chemical synthesis of Hydrogen Peroxide (PMID 21984542)

Effects on cell and tissue processes:
- Hydrogen Peroxide results in increased apoptotic process, in Jejunum, Enterocytes, Cell Line (PMID 37706587)
- Oleanolic Acid inhibits the reaction [Hydrogen Peroxide results in increased apoptotic process], in Jejunum, Enterocytes, Cell Line (PMID 37706587)
- CAT protein inhibits the reaction [Hydrogen Peroxide results in increased cell death], in LLC-PK1 Cells (PMID 14675044)
- Hydrogen Peroxide results in increased cell death, in LLC-PK1 Cells (PMID 14675044)
- Acetylcysteine inhibits the reaction [Hydrogen Peroxide results in decreased cellular metabolic process], in Jejunum, Enterocytes, Cell Line (PMID 33443779)
- Hydrogen Peroxide results in decreased cellular metabolic process, in Jejunum, Enterocytes, Cell Line (PMID 33443779, 37706587)
- Oleanolic Acid inhibits the reaction [Hydrogen Peroxide results in decreased cellular metabolic process], in Jejunum, Enterocytes, Cell Line (PMID 37706587)
- [Glyphosate results in increased detection of oxidative stress] which results in increased abundance of Hydrogen Peroxide, in Jejunum (PMID 36584959)
- Hydrogen Peroxide results in increased detection of oxidative stress, in Jejunum, Enterocytes, Cell Line (PMID 37706587)
- Hydrogen Peroxide results in increased DNA catabolic process, endonucleolytic, in Kidney, Cell Line (PMID 36932276)
- [Cadmium affects hydrogen peroxide metabolic process] which results in increased abundance of Hydrogen Peroxide, in Testis (PMID 39630331)
- [[Cadmium Chloride results in increased abundance of Cadmium] which affects hydrogen peroxide metabolic process] which results in increased abundance of Hydrogen Peroxide, in Mesentery, Lymph Nodes (PMID 33493553)
- [[Cadmium Chloride results in increased abundance of Cadmium] which affects hydrogen peroxide metabolic process] which results in increased abundance of Hydrogen Peroxide, in Groin, Lymph Nodes (PMID 33493553)
- [[Cadmium Chloride results in increased abundance of Cadmium] which affects hydrogen peroxide metabolic process] which results in increased abundance of Hydrogen Peroxide, in Submandibular Gland, Lymph Nodes (PMID 33493553)
- [[Cadmium Chloride results in increased abundance of Cadmium] which affects hydrogen peroxide metabolic process] which results in increased abundance of Hydrogen Peroxide, in Adrenal Glands (PMID 34416349)
- [Cadmium results in increased hydrogen peroxide metabolic process] which results in increased abundance of Hydrogen Peroxide, in Liver (PMID 33444879)
- bopindolol inhibits the reaction [Hydrogen Peroxide results in increased membrane lipid catabolic process], in Coronary Vessels (PMID 7474556)
- bopindolol inhibits the reaction [Hydrogen Peroxide results in increased membrane lipid catabolic process], in Myocardium (PMID 7474556)
- Hydrogen Peroxide results in increased positive regulation of apoptotic process, in Intestines, Epithelial Cells, Cell Line (PMID 38438008)
- SB 203580 inhibits the reaction [Hydrogen Peroxide results in increased positive regulation of apoptotic process], in Intestines, Epithelial Cells, Cell Line (PMID 38438008)
- theanine inhibits the reaction [Hydrogen Peroxide results in increased positive regulation of apoptotic process], in Intestines, Epithelial Cells, Cell Line (PMID 38438008)
- Hydrogen Peroxide affects positive regulation of ERK1 and ERK2 cascade, in Aorta, Myocytes, Smooth Muscle, Cells, Cultured (PMID 11325585)
- Hydrogen Peroxide affects positive regulation of JNK cascade, in Aorta, Myocytes, Smooth Muscle, Cells, Cultured (PMID 11325585)
- Hydrogen Peroxide affects positive regulation of p38MAPK cascade, in Aorta, Myocytes, Smooth Muscle, Cells, Cultured (PMID 11325585)
- Hydrogen Peroxide results in increased positive regulation of reactive oxygen species biosynthetic process, in Uterus, Epithelial Cells, Cells, Cultured (PMID 31400776)
- Hydrogen Peroxide results in increased positive regulation of reactive oxygen species biosynthetic process, in Trophoblasts, Cells, Cultured (PMID 31400776)
- Hydrogen Peroxide results in increased positive regulation of reactive oxygen species biosynthetic process, in Intestines, Epithelial Cells, Cell Line (PMID 38438008)
- SB 203580 inhibits the reaction [Hydrogen Peroxide results in increased positive regulation of reactive oxygen species biosynthetic process], in Intestines, Epithelial Cells, Cell Line (PMID 38438008)
- theanine inhibits the reaction [Hydrogen Peroxide results in increased positive regulation of reactive oxygen species biosynthetic process], in Intestines, Epithelial Cells, Cell Line (PMID 38438008)
- [Clofibrate results in increased regulation of organ growth] which results in decreased abundance of Hydrogen Peroxide, in Liver (PMID 17437637)
